PIP4K2B (Phosphatidylinositol 5-phosphate 4-kinase type-2 beta, P78356), Homo sapiens

Lipid metabolism enzyme curated in SwissLipids (SLP:000001885). Curated reactions: 2.

1. 1 1,2-dihexadecanoyl-sn-glycero-3-phospho-1D-myo-inositol-5-phosphate + 1 GTP => 1 1,2-dihexadecanoyl-sn-glycero-3-phospho-1D-myo-inositol-4,5-bisphosphate + 1 H+ + 1 GDP (RHEA:55965)
2. 1 ATP + 1 1,2-dihexadecanoyl-sn-glycero-3-phospho-1D-myo-inositol-5-phosphate => 1 ADP + 1 1,2-dihexadecanoyl-sn-glycero-3-phospho-1D-myo-inositol-4,5-bisphosphate + 1 H+ (RHEA:55993)